A KEGG ortholog group

Pathways
  Ubiquitin mediated proteolysis (map04120)

Functional classification
  KEGG Orthology (KO) > Brite Hierarchies > Protein families: genetic information processing > Ubiquitin system
  Enzymes > 2. Transferases > 2.3  Acyltransferases > 2.3.2  Aminoacyltransferases > 2.3.2.23  E2 ubiquitin-conjugating enzyme
  Ubiquitin system > Ubiquitin-conjugating enzymes (E2) > Ubiquitin-conjugating enzymes

Name of this ortholog: ubiquitin-conjugating enzyme E2 Q
KEGG ortholog K10582
Symbol: UBE2Q
EC: 2.3.2.23

Genes in model organisms
  Homo sapiens (human): UBE2QL1, UBE2Q1, UBE2Q2
  Mus musculus (house mouse): Ube2q2l, Ube2q2, AA414768, Ube2q1, Ube2ql1
  Drosophila melanogaster (fruit fly): CG2924, CG4502
  Caenorhabditis elegans (nematode): ubc-25
  Rattus norvegicus (rat): Ube2q1, Ube2q2l, Ube2q2, Ube2ql1
  Danio rerio (zebrafish): ube2q2, ube2q1, ube2ql1

Cross-references
  GO: 0061631

References
  Wassler MJ et al. Characterization of a novel ubiquitin-conjugating enzyme that regulates beta1,4-galactosyltransferase-1 in embryonic stem cells. Stem Cells 26:2006-18 (2008) doi:10.1634/stemcells.2007-1080
  David Y et al. The E2 ubiquitin-conjugating enzymes direct polyubiquitination to preferred lysines. J Biol Chem 285:8595-604 (2010) doi:10.1074/jbc.M109.089003
